Pfn2 (MGI:MGI:97550)
GO-CAM causal activity model. Organism: Mus musculus.

Annotated activities:
- Pfn2 acts causally upstream of or within negative regulation of actin filament polymerization [PMID 18001770]
- Pfn2 acts causally upstream of or within regulation of synaptic vesicle exocytosis [PMID 17541406]
- Pfn2 acts causally upstream of or within positive regulation of actin filament polymerization [PMID 17541406]
- Pfn2 has protein binding; input Grid2ip [PMID 11826110]
Other statements:
- Pfn2 (located in terminal bouton (part of brain)) [PMID 17541406]